EC 4.6.1.2: guanylate cyclase (BRENDA) (part 3 of 20)
Reaction: GTP = 3',5'-cyclic GMP + diphosphate

Protein (continued):
- Q90WX0, Q90WX1, Q90WX2 (Q90WX0: RET-GC3, fragment; gene gc3; Q90WX1: RET-GC2; gene gc2; Q90WX2: RET-GC1; gene gc1); Danio rerio [Raetscho 2009]
- sgcA (Q963L5); Dictyostelium discoideum [Veltman 2006]

Reaction and mechanism:
- GTP = 3',5'-cyclic GMP + diphosphate (reaction mechanism, overview); Bos taurus [Mathis 2008]
- GTP = 3',5'-cyclic GMP + diphosphate (reaction mechanism, structure-function relationship); Mus musculus, Homo sapiens, Rattus norvegicus, Sus scrofa, Bos taurus, Oryctolagus cuniculus, Canis lupus familiaris, Ovis aries [Hoenicka 2008]

Natural substrates and products:
- ATP-dependent mode of ANF-RGC signal transduction mechanism, overview; Mus musculus [Duda 2009]
- Isozymes GC-E and GC-F are colocalized within the same photoreceptor cells of the retina and have an important role in phototransduction. Isozymes GC-D and GC-G appear to be pseudogenes in the human, role of alterations of these ligand/receptor systems in human diseases, overview; Homo sapiens [Kuhn 2009]
- association of CT dinucleotide repeat polymorphism in the 5'-flanking region of the guanylyl cyclase A gene with essential hypertension in the Japanese, overview; Homo sapiens [Usami 2008]
- guanylate cyclase inhibitor LY-83583 completely blocks high frequency stimuli at 20 Hz/20 s-induced ganglionic long-term potentiation, gLTP, in superior cervical ganglia isolated from control rats, overview; Rattus norvegicus [Alzoubi 2009]
- guanylyl cyclase and protein kinase G mediate nitric oxide suppression of 5-lipoxygenase metabolism in rat alveolar macrophages, regulation mechanisms, overview; Rattus norvegicus [Coffey 2008]
- heme oxygenase-1 induction depletes heme and attenuates pulmonary artery relaxation and guanylate cyclase activation by nitric oxide; Bos taurus [Mingone 2008]
- hypertension is related to reduced cGMP levels, spontaneously hypertensive rats shows reduced sGC levels, overview, sGC role in vascular system diseases and failures, overview; Rattus norvegicus [Hoenicka 2008]
- in vivo mechanism of GTP avoidance, overview; Tetrahymena thermophila, Tetrahymena thermophila B2086 [Bartholomew 2008]
- inhibition of non-small cell lung cancer cell migration by grape seed proanthocyanidins is mediated through the inhibition of nitric oxide, guanylate cyclase, and ERK1/2, overview; Homo sapiens [Punathil 2008]
- inhibition of soluble guanylate cyclase abolishes the potentiating effect of Mn2+ on MAP kinase phosphorylation, NF-kappaB activation, and production of NO; Mus musculus, Mus musculus C57BL/6 [Moreno 2008]
- isozyme GC-A mediates the endocrine effects of atrial and B-type natriuretic peptides regulating arterial blood pressure and volume homeostasis and also local antihypertrophic and antifibrotic actions in the heart, overview; Homo sapiens [Kuhn 2009]
- isozyme GC-A mediates the endocrine effects of atrial and B-type natriuretic peptides regulating arterial blood pressure and volume homeostasis and also local antihypertrophic and antifibrotic actions in the heart. Isozyme GC-B, the specific receptor for C-type natriuretic peptide, has a critical role in endochondral ossification. Isozyme GC-C mediates the effects of guanylin and uroguanylin on intestinal electrolyte and water transport and epithelial cell growth and differentiation. Isozymes GC-E and GC-F are colocalized within the same photoreceptor cells of the retina and have an important role in phototransduction. Isozyme GC-D has chemosensory functions in the olfactory neuroepithelium; Mus musculus [Kuhn 2009]
- isozyme GC-B, the specific receptor for C-type natriuretic peptide, has a critical role in endochondral ossification, overview; Homo sapiens [Kuhn 2009]
- isozyme GC-C mediates the effects of guanylin and uroguanylin on intestinal electrolyte and water transport and epithelial cell growth and differentiation, overview; Homo sapiens [Kuhn 2009]
- isozymes GC-E and GC-F are colocalized within the same photoreceptor cells of the retina and have an important role in phototransduction, overview; Homo sapiens [Kuhn 2009]
- modeling of the intracellular signal transduction for CO2 detection by GC-D+ neurons and the molecular mechanism of bicarbonate sensing by GC-D, overview; Mus musculus [Sun 2009]
- sGC mediates the NO-induced aqueous humor secretion and increased outflow facility from the eye; Homo sapiens, Sus scrofa [Ellis 2008]
- sGC role in vascular system diseases and failures, overview; Mus musculus, Homo sapiens, Sus scrofa, Bos taurus, Oryctolagus cuniculus, Canis lupus familiaris, Ovis aries [Hoenicka 2008]
- soluble guanylyl cyclase alpha1/alpha2 subunits are involved in the relaxant effect of CO and CORM-2, i.e. CO-releasing molecule-2, on enteric smooth muscle, overview; Mus musculus [De Backer 2008]
- soluble guanylyl cyclase sGC provides the major guanylyl cyclase activity in Dictyostelium, contributing about 90% of the chemoattractant-induced cGMP response; Dictyostelium discoideum [Veltman 2004]
- splicing is a method of sGC regulation, direct regulation of guanylyl cyclase by dominant-negative splice variants. alpha1 Soluble guanylyl cyclase splice forms act as regulators of human sGC activity, overview; Homo sapiens [Sharina 2008]
- sustained soluble guanylate cyclase stimulation offsets nitric-oxide synthase inhibition to restore acute cardiac modulation by sildenafil, overview; Mus musculus [Nagayama 2008]
- the NO/sGC/cGMP signaling cascade is not critically involved in ODQ-induced neurite remodeling, overview; Homo sapiens [Lee 2009]
- the atrial natriuretic peptide/GC-A/cGMP-dependent protein kinase I system stimulates the phosphorylation of VASP in cultured microvascular endothelial cells; Mus musculus [Schreier 2008]
- GTP -> 3',5'-cyclic GMP + diphosphate; Bos taurus, Homo sapiens, Rattus norvegicus, Dictyostelium discoideum, Dictyostelium sp., Mus musculus, Oryctolagus cuniculus, Mus musculus BALB/c, Sus scrofa, Danio rerio, Chlamydomonas reinhardtii, Mustela putorius furo, Cricetinae, Didelphis albiventris, Manduca sexta, Mus musculus C57BL/6, Ipomoea nil, Tetrahymena pyriformis, Mammalia [Borges 2001, Serfass 2001, Kosarikov 2001, Koglin 2004, Vijayachandra 2000, Lamothe 2004, Hwang 2003, Schmidt 2003, Roelofs 2002, Koglin 2003, Sitaramayya 2002, Rambotti 2002, Martin 2003, Ruiz-Stewart 2004, Lee 2000, Cabilla 2009, Garin-Laflam 2009, Zhou 2008a, Perkins 2009, Egemnazarov 2008, Knorr 2008, Derbyshire 2008, Coffey 2008, Raetscho 2009, Tian 2008]
- GTP -> 3',5'-cyclic GMP + diphosphate; further papers [Kumar 2009, Winger 2008, Ruiz-Torres 2009, Brahmajothi 2008, Sayed 2008, Nishida 2009, Grimminger 2009, Vazquez-Padron 2008, Bolin 2009, Matsuda 2008, Schmidt 2009, Usami 2008, Ellis 2008, Roy 2008, Hu 2008, Peshenko 2008, Behnen 2009, Powers-Martin 2008, Frey 2008a, Frey 2008b, Snook 2008, Moreno 2008, Lee 2009, Fusi 2008, Szmidt-Jaworska 2008]
- GTP -> 3',5'-cyclic GMP + diphosphate; further papers [Mayer 2008, De Backer 2008, Alzoubi 2009, Kollau 2009, Abdelalim 2008, Sun 2009, Emmons 2009, Toque 2008, Baehre 2014, Seeger 2014, Shpakov 2012, Arshad 2013, Baskaran 2011b, Allerston 2013, Ghosh 2012, Purohit 2013, Robinson 2012, Stuehr 2021]
- GTP -> 3',5'-cyclic GMP + diphosphate (GC-A acts as receptor for atrial natriuretic peptide that regulates arterial blood pressure and volume, overview); Mus musculus [Schreier 2008]
- GTP -> 3',5'-cyclic GMP + diphosphate (GTP is a chemorepellent in Tetrahymena thermophila that stimulates cell division as well as ciliary reversal. Protein kinase C activy is not required for GTP signaling); Tetrahymena thermophila, Tetrahymena thermophila B2086 [Bartholomew 2008]
- GTP -> 3',5'-cyclic GMP + diphosphate (NO is a major signaling molecule in the gastrointestinal tract, and released NO inhibits muscular contraction. The actions of NO are mediated by stimulation of NO-sensitive sGC and a subsequent increase in cGMP concentration); Cavia porcellus [Iino 2008]
- GTP -> 3',5'-cyclic GMP + diphosphate (NO receptor isozymes NO-GC1 and NO-GC2 are required for long term potentiation in smooth muscle relaxation, they mediate vasorelaxation and platelet-inhibition of nitric oxide being the only NO receptor of the signalling pathway); Mus musculus [Mergia 2009]
- GTP -> 3',5'-cyclic GMP + diphosphate (NO-GC plays a role in neuropathic pain. cGMP produced by NO-GC may activate signaling pathways different from cGMP-dependent protein kinase I, cGKI, during spinal nociceptive processing, whereas cGKI can be activated by natriuretic peptide receptor-B dependent cGMP production, overview); Mus musculus [Schmidtko 2008]
- GTP -> 3',5'-cyclic GMP + diphosphate (atrial natriuretic factor receptor guanylate cyclase GC-A is the receptor of the atrial natriuretic factor and the type B natriuretic peptide, overview; product: cyclic GMP is a second messenger in controlling blood pressure, cardiac vasculature, and fluid secretion); Mus musculus [Duda 2009]
- GTP -> 3',5'-cyclic GMP + diphosphate (cGMP levels in response to relaxant agonists are regulated in gastrointestinal smooth muscle by activation of phosphodiesterase 5 and inhibition of soluble guanylyl cyclase by c-Src-dependent phosphorylation in a feedback mechanism via the cGMP-dependent protein kinase, mechanism for attenuation of the NO/sGC/cGMP signal by Gi-coupled contractile agonists, overview); Oryctolagus cuniculus [Murthy 2008]
- GTP -> 3',5'-cyclic GMP + diphosphate (converts GTP into cGMP in many cell types upon green light stimulation whereas it is totally inactive in the dark); Blastocladiella emersonii [Scheib 2018]
- GTP -> 3',5'-cyclic GMP + diphosphate (desensitization of the soluble guanylyl cyclase/cGMP pathway by lipopolysaccharide in rat isolated pulmonary artery but not aorta, leading to muscle relaxation); Rattus norvegicus [El-Awady 2008]
- GTP -> 3',5'-cyclic GMP + diphosphate (guanylyl cyclase receptors synthesize the second-messenger cyclic GMP); Mus musculus, Homo sapiens [Kuhn 2009]
- GTP -> 3',5'-cyclic GMP + diphosphate (guanylyl cyclase-C is a peptide hormone receptor); Sus scrofa [Lauber 2009]
- GTP -> 3',5'-cyclic GMP + diphosphate (in the heart exists a coupled multienzymatic system for selective regulation of indirect, sGC-dependent versus direct, sGC-independent NO- and redox-related modulation of voltage-gated ion channel function in different myocyte types, mechanisms, overview); Homo sapiens [Brahmajothi 2008]
- GTP -> 3',5'-cyclic GMP + diphosphate (isozyme GC-A is a common receptor for atrial and brain natriuretic peptide); Mus musculus [Zhang 2008]
- GTP -> 3',5'-cyclic GMP + diphosphate (isozyme Gyc-89Da in neurons is necessary early in adult development to prevent eclosion, overview); Drosophila melanogaster [Morton 2008]
- GTP -> 3',5'-cyclic GMP + diphosphate (isozyme Gyc-89Db in neurons is necessary early in adult development to prevent eclosion, overview); Drosophila melanogaster [Morton 2008]
- GTP -> 3',5'-cyclic GMP + diphosphate (mechanism of NO stimulation of cGMP production in airway hyperreactivity pathogenesis evoked by toluene inhalation, overview); Cavia porcellus [Antosova 2008]
- GTP -> 3',5'-cyclic GMP + diphosphate (membrane forms of guanylyl cyclase serve as cell-surface receptors that synthesize the second messenger cGMP, which mediates diverse cellular processes. GC-G plays a role in mediating injury, GC-G may act as an early signaling molecule that promotes apoptotic and inflammatory responses in I/R-induced acute renal injury); Mus musculus [Lin 2008]
- GTP -> 3',5'-cyclic GMP + diphosphate (nitric oxide and carbon monoxide are modulators of neurotransmission in cardiac ganglia and in neural control of the adult human heart); Homo sapiens [Singh 2009]
- GTP -> 3',5'-cyclic GMP + diphosphate (physiological function of the enzyme in diabetes and obesity, overview); Rattus norvegicus [Jebelovszki 2008]
- GTP -> 3',5'-cyclic GMP + diphosphate (product: cGMP is involved in transmitting the NO activating signals to a variety of downstream effectors such as cyclicnucleotide-gated channels, protein kinases, and phosphodiesterases); Bos taurus [Mathis 2008]
- GTP -> 3',5'-cyclic GMP + diphosphate (role of sGCalpha1beta1 in nitrergic regulation of jejunal smooth muscle activity in male and female mice, overview); Mus musculus [Dhaese 2008b]
- GTP -> 3',5'-cyclic GMP + diphosphate (role of soluble guanylate cyclase during the inflammatory phase of postoperative illius, overview); Rattus norvegicus [Vanneste 2008]
- GTP -> 3',5'-cyclic GMP + diphosphate (sGC activity plays an important role in a variety of aspects of the cardiovascular system, regulatory mechanisms, overview. sGC has an anti-proliferative effect on smooth muscle cells); Mus musculus, Homo sapiens, Rattus norvegicus, Sus scrofa, Bos taurus, Oryctolagus cuniculus, Canis lupus familiaris, Ovis aries [Hoenicka 2008]
- GTP -> 3',5'-cyclic GMP + diphosphate (sGC contributes to the pathology of pulmonary arterial hypertension, its stimulation reverses right heart hypertrophy and structural lung vascular remodelling, hemodynamics and vascular remodelling in a mouse lung model, overview); Mus musculus [Schermuly 2008]
- GTP -> 3',5'-cyclic GMP + diphosphate (sGC contributes to the pathology of pulmonary arterial hypertension, its stimulation reverses right heart hypertrophy and structural lung vascular remodelling, hemodynamics and vascular remodelling in a rat lung model, overview); Rattus norvegicus [Schermuly 2008]

References:
[Borges 2001] Borges, A.; de Villarroel, S.S.; Winand, N.J.; de Becemberg, I.L.; Alfonzo, M.J.; de Alfonzo, R.G. Molecular and biochemical characterization of a CNP-sensitive guanylyl cyclase in bovine tracheal smooth muscle (2001), Am. J. Respir. Cell Mol. Biol., 25, 98-103.
[Serfass 2001] Serfass, L.; Carr, H.S.; Aschenbrenner, L.M.; Burstyn, J.N. Calcium ion downregulates soluble guanylyl cyclase activity: Evidence for a two-metal ion catalytic mechanism (2001), Arch. Biochem. Biophys., 387, 47-56.
[Kosarikov 2001] Kosarikov, D.N.; Young, P.; Uversky, V.N.; Gerber, N.C. Human soluble guanylate cyclase: functional expression, purification and structural characterization (2001), Arch. Biochem. Biophys., 388, 185-197.
[Koglin 2004] Koglin, M.; Behrends, S. Native human nitric oxide sensitive guanylyl cyclase: purification and characterization (2004), Biochem. Pharmacol., 67, 1579-1585.
[Vijayachandra 2000] Vijayachandra, K.; Guruprasad, M.; Bhandari, R.; Manjunath, U.H.; Somesh, B.P.; Srinivasan, N.; Suguna, K.; Visweswariah, S.S. Biochemical characterization of the intracellular domain of the human guanylyl cyclase C receptor provides evidence for a catalytically active homotrimer (2000), Biochemistry, 39, 16075-16083.
[Lamothe 2004] Lamothe, M.; Chang, F.J.; Balashova, N.; Shirokov, R.; Beuve, A. Functional Characterization of Nitric Oxide and YC-1 Activation of Soluble Guanylyl Cyclase: Structural Implication for the YC-1 Binding Site? (2004), Biochemistry, 43, 3039-3048.
[Hwang 2003] Hwang, J.Y.; Lange, C.; Helten, A.; Hoeppner-Heitmann, D.; Duda, T.; Sharma, R.K.; Koch, K.W. Regulatory modes of rod outer segment membrane guanylate cyclase differ in catalytic efficiency and Ca2+-sensitivity (2003), Eur. J. Biochem., 270, 3814-3821.
[Schmidt 2003] Schmidt, P.; Schramm, M.; Schroder, H.; Stasch, J.P. Mechanisms of nitric oxide independent activation of soluble guanylyl cyclase (2003), Eur. J. Pharmacol., 468, 167-174.
[Roelofs 2002] Roelofs, J.; Van Haastert, P.J.M. Characterization of two unusual guanylyl cyclases from Dictyostelium (2002), J. Biol. Chem., 277, 9167-9174.
[Koglin 2003] Koglin, M.; Behrends, S. A Functional domain of the a1 subunit of soluble guanylyl cyclase is necessary for activation of the enzyme by nitric oxide and YC-1 but is not involved in heme binding (2003), J. Biol. Chem., 278, 12590-12597.
[Sitaramayya 2002] Sitaramayya, A. Soluble guanylate cyclases in the retina (2002), Mol. Cell. Biochem., 230, 177-186.
[Rambotti 2002] Rambotti, M.G.; Spreca, A.; Giambanco, I.; Sorci, G.; Donato, R. Ultracytochemistry as a tool for the study of the cellular and subcellular localization of membrane-bound guanylate cyclase (GC) activity. Applicability to both receptor-activated and receptor-independent GC activity (2002), Mol. Cell. Biochem., 230, 85-96.
[Martin 2003] Martin, E.; Sharina, I.; Kots, A.; Murad, F. A constitutively activated mutant of human soluble guanylyl cyclase (sGC): Implication for the mechanism of sGC activation (2003), Proc. Natl. Acad. Sci. USA, 100, 9208-9213.
[Ruiz-Stewart 2004] Ruiz-Stewart, I.; Tiyyagura, S.R.; Lin, J.E.; Kazerounian, S.; Pitari, G.M.; Schulz, S.; Martin, E.; Murad, F.; Waldman, S.A. Guanylyl cyclase is an ATP sensor coupling nitric oxide signaling to cell metabolism (2004), Proc. Natl. Acad. Sci. USA, 101, 37-42.
[Lee 2000] Lee, Y.C.; Martin, E.; Murad, F. Human recombinant soluble guanylyl cyclase: expression, purification, and regulation (2000), Proc. Natl. Acad. Sci. USA, 97, 10763-10768.
[Veltman 2004] Veltman, D.M.; Bosgraaf, L.; van Haastert, P.J.M. Unusual guanylyl cyclases and cGMP signaling in Dictyostelium discoideum (2004), Vitam. Horm., 69, 95-115.
[Veltman 2006] Veltman, D.M.; Van Haastert, P.J. Guanylyl cyclase protein and cGMP product independently control front and back of chemotaxing Dictyostelium cells (2006), Mol. Biol. Cell, 17, 3921-3929.
[Mingone 2008] Mingone, C.J.; Ahmad, M.; Gupte, S.A.; Chow, J.L.; Wolin, M.S. Heme oxygenase-1 induction depletes heme and attenuates pulmonary artery relaxation and guanylate cyclase activation by nitric oxide (2008), Am. J. Physiol. Heart Circ. Physiol., 294, H1244-H1250.
[Cabilla 2009] Cabilla, J.P.; Ronchetti, S.A.; Nudler, S.I.; Miler, E.A.; Quinteros, F.A.; Duvilanski, B.H. Nitric oxide sensitive-guanylyl cyclase subunits expression changes during estrous cycle in anterior pituitary glands (2009), Am. J. Physiol. Endocrinol. Metab., 296, 731-737.
[Garin-Laflam 2009] Garin-Laflam, M.P.; Steinbrecher, K.A.; Rudolph, J.A.; Mao, J.; Cohen Md, M.B. Activation of guanylate cyclase C signaling pathway protects intestinal epithelial cells from acute radiation-induced apoptosis (2009), Am. J. Physiol. Gastrointest. Liver Physiol., 296, 740-749.
[Jebelovszki 2008] Jebelovszki, E.; Kiraly, C.; Erdei, N.; Feher, A.; Pasztor, E.T.; Rutkai, I.; Forster, T.; Edes, I.; Koller, A.; Bagi, Z. High-fat diet-induced obesity leads to increased NO sensitivity of rat coronary arterioles: role of soluble guanylate cyclase activation (2008), Am. J. Physiol. Heart Circ. Physiol., 294, H2558-H2564.
[Zhou 2008a] Zhou, Z.; Pyriochou, A.; Kotanidou, A.; Dalkas, G.; van Eickels, M.; Spyroulias, G.; Roussos, C.; Papapetropoulos, A. Soluble guanylyl cyclase activation by HMR-1766 (ataciguat) in cells exposed to oxidative stress (2008), Am. J. Physiol. Heart Circ. Physiol., 295, H1763-H1771.
[Perkins 2009] Perkins, W.J.; Kost, S.L.; Danielson, M.A. Prolonged NO treatment decreases alpha adrenoreceptor agonist responsiveness in porcine pulmonary artery due to persistent soluble guanylyl cyclase activation (2009), Am. J. Physiol. Lung Cell Mol. Physiol., 296, 666-673.
[Egemnazarov 2008] Egemnazarov, B.; Sydykov, A.; Schermuly, R.T.; Weissmann, N.; Stasch, J.P.; Sarybaev, A.S.; Seeger, W.; Grimminger, F.; Ghofrani, H.A. Novel soluble guanylyl cyclase stimulator BAY 41-2272 attenuates ischemia/reperfusion induced lung injury (2008), Am. J. Physiol. Lung Cell Mol. Physiol., 296, L462-L469.
[Knorr 2008] Knorr, A.; Hirth-Dietrich, C.; Alonso-Alija, C.; Haerter, M.; Hahn, M.; Keim, Y.; Wunder, F.; Stasch, J.P. Nitric oxide-independent activation of soluble guanylate cyclase by BAY 60-2770 in experimental liver fibrosis (2008), Arzneimittelforschung, 58, 71-80.
[Singh 2009] Singh, S.; Gray, T.; Wurster, R.D. Nitric oxide and carbon monoxide synthesizing enzymes and soluble guanylyl cyclase within neurons of adult human cardiac ganglia (2009), Auton. Neurosci., 145, 93-98.
[Derbyshire 2008] Derbyshire, E.R.; Gunn, A.; Ibrahim, M.; Spiro, T.G.; Britt, R.D.; Marletta, M.A. Characterization of two different five-coordinate soluble guanylate cyclase ferrous-nitrosyl complexes (2008), Biochemistry, 47, 3892-3899.
[Coffey 2008] Coffey, M.J.; Phare, S.M.; Luo, M.; Peters-Golden, M. Guanylyl cyclase and protein kinase G mediate nitric oxide suppression of 5-lipoxygenase metabolism in rat alveolar macrophages (2008), Biochim. Biophys. Acta, 1781, 299-305.
[Raetscho 2009] Raetscho, N.; Scholten, A.; Koch, K.W. Expression profiles of three novel sensory guanylate cyclases and guanylate cyclase-activating proteins in the zebrafish retina (2009), Biochim. Biophys. Acta, 1793, 1110-1114.
[Antosova 2008] Antosova, M.; Strapkova, A.; Turcan, T. Exogenous irritant-induced airway hyperreactivity and inhibition of soluble guanylyl cyclase (2008), Biol. Res. Nurs., 10, 93-101.
[Tian 2008] Tian, X.; Michal, A.M.; Li, P.; Wolfe, H.R.; Waldman, S.A.; Wickstrom, E. STa peptide analogs for probing guanylyl cyclase C (2008), Biopolymers, 90, 713-723.
[Kumar 2009] Kumar, P.; Bolden, G.; Arise, K.K.; Krazit, S.T.; Pandey, K.N. Regulation of natriuretic peptide receptor-A gene expression and stimulation of its guanylate cyclase activity by transcription factor Ets-1 (2009), Biosci. Rep., 29, 57-70.
[Winger 2008] Winger, J.A.; Derbyshire, E.R.; Lamers, M.H.; Marletta, M.A.; Kuriyan, J. The crystal structure of the catalytic domain of a eukaryotic guanylate cyclase (2008), BMC Struct. Biol., 8, 42.
[El-Awady 2008] El-Awady, M.S.; Smirnov, S.V.; Watson, M.L. Desensitization of the soluble guanylyl cyclase/cGMP pathway by lipopolysaccharide in rat isolated pulmonary artery but not aorta (2008), Br. J. Pharmacol., 155, 1164-1173.
[Hoenicka 2008] Hoenicka, M.; Schmid, C. Cardiovascular effects of modulators of soluble guanylyl cyclase activity (2008), Cardiovasc. Hematol. Agents Med. Chem., 6, 287-301.
[Ruiz-Torres 2009] Ruiz-Torres, M.P.; Griera, M.; Chamorro, A.; Diez-Marques, M.L.; Rodriguez-Puyol, D.; Rodriguez-Puyol, M. Tirofiban increases soluble guanylate cyclase in rat vascular walls: pharmacological and pathophysiological consequences (2009), Cardiovasc. Res., 82, 125-132.
[Brahmajothi 2008] Brahmajothi, M.V.; Campbell, D.L. Heterogeneous expression of NO-activated soluble guanylyl cyclase in mammalian heart: implications for NO- and redox-mediated indirect versus direct regulation of cardiac ion channel function (2008), Channels, 1, 353-365.
[Sayed 2008] Sayed, N.; Kim, D.D.; Fioramonti, X.; Iwahashi, T.; Duran, W.N.; Beuve, A. Nitroglycerin-induced S-nitrosylation and desensitization of soluble guanylyl cyclase contribute to nitrate tolerance (2008), Circ. Res., 103, 606-614.
[Nishida 2009] Nishida, T.; Yu, J.D.; Minamishima, S.; Sips, P.Y.; Searles, R.J.; Buys, E.S.; Janssens, S.; Brouckaert, P.; Bloch, K.D.; Ichinose, F. Protective effects of nitric oxide synthase 3 and soluble guanylate cyclase on the outcome of cardiac arrest and cardiopulmonary resuscitation in mice (2009), Crit. Care Med., 37, 256-262.
[Schreier 2008] Schreier, B.; Boerner, S.; Voelker, K.; Gambaryan, S.; Schaefer, S.C.; Kuhlencordt, P.; Gassner, B.; Kuhn, M. The heart communicates with the endothelium through the guanylyl cyclase-A receptor: acute handling of intravascular volume in response to volume expansion (2008), Endocrinology, 149, 4193-4199.
[Schermuly 2008] Schermuly, R.T.; Stasch, J.P.; Pullamsetti, S.S.; Middendorff, R.; Mueller, D.; Schlueter, K.D.; Dingendorf, A.; Hackemack, S.; Kolosionek, E.; Kaulen, C.; Dumitrascu, R.; Weissmann, N.; Mittendorf, J.; Klepetko, W.; Seeger, W.; Ghofrani, H.A.; Grimminger, F. Expression and function of soluble guanylate cyclase in pulmonary arterial hypertension (2008), Eur. Respir. J., 32, 881-891.
[Grimminger 2009] Grimminger, F.; Weimann, G.; Frey, R.; Voswinckel, R.; Thamm, M.; Boelkow, D.; Weissmann, N.; Mueck, W.; Unger, S.; Wensing, G.; Schermuly, R.T.; Ghofrani, H.A. First acute haemodynamic study of soluble guanylate cyclase stimulator riociguat in pulmonary hypertension (2009), Eur. Respir. J., 33, 785-792.
[Vazquez-Padron 2008] Vazquez-Padron, R.I.; Pham, S.M.; Mateu, D.; Khan, S.; Aitouche, A. An internal ribosome entry site mediates the initiation of soluble guanylyl cyclase beta2 mRNA translation (2008), FEBS J., 275, 3598-3607.
[Bolin 2009] Bolin, C.; Cardozo-Pelaez, F. Characterization of oxidized guanosine 5-triphosphate as a viable inhibitor of soluble guanylyl cyclase (2009), Free Radic. Biol. Med., 46, 828-835.
[Matsuda 2008] Matsuda, N.M.; Lemos, M.C.; Feitosa, R.L. The effect of guanylate cyclase inhibitors on non-adrenergic and non-cholinergic neurogenic relaxations of the South American opossum lower esophageal sphincter (2008), Fundam. Clin. Pharmacol., 22, 299-304.
[Schmidt 2009] Schmidt, H.H.; Schmidt, P.M.; Stasch, J.P. NO- and haem-independent soluble guanylate cyclase activators (2009), Handb. Exp. Pharmacol., 191, 309-339.
[Mergia 2009] Mergia, E.; Koesling, D.; Friebe, A. Genetic mouse models of the NO receptor soluble guanylyl cyclases (2009), Handb. Exp. Pharmacol., 191, 33-46.
[Kuhn 2009] Kuhn, M. Function and dysfunction of mammalian membrane guanylyl cyclase receptors: lessons from genetic mouse models and implications for human diseases (2009), Handb. Exp. Pharmacol., 191, 47-69.
[Zhang 2008] Zhang, Q.; Saito, Y.; Naya, N.; Imagawa, K.; Somekawa, S.; Kawata, H.; Takeda, Y.; Uemura, S.; Kishimoto, I.; Nakao, K. The specific mineralocorticoid receptor blocker eplerenone attenuates left ventricular remodeling in mice lacking the gene encoding guanylyl cyclase-A (2008), Hypertens. Res., 31, 1251-1256.
[Usami 2008] Usami, S.; Kishimoto, I.; Saito, Y.; Harada, M.; Kuwahara, K.; Nakagawa, Y.; Nakanishi, M.; Yasuno, S.; Kangawa, K.; Nakao, K. Association of CT dinucleotide repeat polymorphism in the 5-flanking region of the guanylyl cyclase (GC)-A gene with essential hypertension in the Japanese (2008), Hypertens. Res., 31, 89-96.
[Ellis 2008] Ellis, D.Z.; Dismuke, W.M.; Chokshi, B.M. Characterization of soluble guanylate cyclase in NO-induced increases in aqueous humor outflow facility and in the trabecular meshwork (2008), Invest. Ophthalmol. Vis. Sci., 50, 1808-1813.
[Lin 2008] Lin, H.; Cheng, C.F.; Hou, H.H.; Lian, W.S.; Chao, Y.C.; Ciou, Y.Y.; Djoko, B.; Tsai, M.T.; Cheng, C.J.; Yang, R.B. Disruption of guanylyl cyclase-G protects against acute renal injury (2008), J. Am. Soc. Nephrol., 19, 339-348.
[Sharina 2008] Sharina, I.G.; Jelen, F.; Bogatenkova, E.P.; Thomas, A.; Martin, E.; Murad, F. Alpha1 soluble guanylyl cyclase (sGC) splice forms as potential regulators of human sGC activity (2008), J. Biol. Chem., 283, 15104-15113.
[Roy 2008] Roy, B.; Halvey, E.J.; Garthwaite, J. An enzyme-linked receptor mechanism for nitric oxide-activated guanylyl cyclase (2008), J. Biol. Chem., 283, 18841-18851.
[Hu 2008] Hu, X.; Murata, L.B.; Weichsel, A.; Brailey, J.L.; Roberts, S.A.; Nighorn, A.; Montfort, W.R. Allostery in recombinant soluble guanylyl cyclase from Manduca sexta (2008), J. Biol. Chem., 283, 20968-20977.
[Peshenko 2008] Peshenko, I.V.; Olshevskaya, E.V.; Dizhoor, A.M. Binding of guanylyl cyclase activating protein 1 (GCAP1) to retinal guanylyl cyclase (RetGC1). The role of individual EF-hands (2008), J. Biol. Chem., 283, 21747-21757.
[Behnen 2009] Behnen, P.; Scholten, A.; Raetscho, N.; Koch, K.W. The cone-specific calcium sensor guanylate cyclase activating protein 4 from the zebrafish retina (2009), J. Biol. Inorg. Chem., 14, 89-99.
[Powers-Martin 2008] Powers-Martin, K.; Barron, A.M.; Auckland, C.H.; McCooke, J.K.; McKitrick, D.J.; Arnolda, L.F.; Phillips, J.K. Immunohistochemical assessment of cyclic guanosine monophosphate (cGMP) and soluble guanylate cyclase (sGC) within the rostral ventrolateral medulla (2008), J. Biomed. Sci., 15, 801-812.
[Frey 2008a] Frey, R.; Mueck, W.; Unger, S.; Artmeier-Brandt, U.; Weimann, G.; Wensing, G. Pharmacokinetics, pharmacodynamics, tolerability, and safety of the soluble guanylate cyclase activator cinaciguat (BAY 58-2667) in healthy male volunteers (2008), J. Clin. Pharmacol., 48, 1400-1410.
[Frey 2008b] Frey, R.; Mueck, W.; Unger, S.; Artmeier-Brandt, U.; Weimann, G.; Wensing, G. Single-dose pharmacokinetics, pharmacodynamics, tolerability, and safety of the soluble guanylate cyclase stimulator BAY 63-2521: an ascending-dose study in healthy male volunteers (2008), J. Clin. Pharmacol., 48, 926-934.
[Morton 2008] Morton, D.B.; Stewart, J.A.; Langlais, K.K.; Clemens-Grisham, R.A.; Vermehren, A. Synaptic transmission in neurons that express the Drosophila atypical soluble guanylyl cyclases, Gyc-89Da and Gyc-89Db, is necessary for the successful completion of larval and adult ecdysis (2008), J. Exp. Biol., 211, 1645-1656.
[Snook 2008] Snook, A.E.; Stafford, B.J.; Li, P.; Tan, G.; Huang, L.; Birbe, R.; Schulz, S.; Schnell, M.J.; Thakur, M.; Rothstein, J.L.; Eisenlohr, L.C.; Waldman, S.A. Guanylyl cyclase C-induced immunotherapeutic responses opposing tumor metastases without autoimmunity (2008), J. Natl. Cancer Inst., 100, 950-961.
[Schmidtko 2008] Schmidtko, A.; Gao, W.; Koenig, P.; Heine, S.; Motterlini, R.; Ruth, P.; Schlossmann, J.; Koesling, D.; Niederberger, E.; Tegeder, I.; Friebe, A.; Geisslinger, G. cGMP produced by NO-sensitive guanylyl cyclase essentially contributes to inflammatory and neuropathic pain by using targets different from cGMP-dependent protein kinase I (2008), J. Neurosci., 28, 8568-8576.
[Moreno 2008] Moreno, J.A.; Sullivan, K.A.; Carbone, D.L.; Hanneman, W.H.; Tjalkens, R.B. Manganese potentiates nuclear factor-kappaB-dependent expression of nitric oxide synthase 2 in astrocytes by activating soluble guanylate cyclase and extracellular responsive kinase signaling pathways (2008), J. Neurosci. Res., 86, 2028-2038.
[Lee 2009] Lee, H.G.; Kim, S.Y.; Kim, d.u..S.; Seo, S.R.; Lee, S.I.; Shin, D.M.; De Smet, P.; Seo, J.T. 1H-[1,2,4]oxadiazolo[4,3-a]quinoxalin-1-one inhibits neurite outgrowth and causes neurite retraction in PC12 cells independently of soluble guanylyl cyclase (2009), J. Neurosci. Res., 87, 269-277.
[Fusi 2008] Fusi, F.; Ferrara, A.; Koorbanally, C.; Crouch, N.R.; Mulholland, D.A.; Sgaragli, G. Vascular myorelaxing activity of isolates from South African Hyacinthaceae partly mediated by activation of soluble guanylyl cyclase in rat aortic ring preparations (2008), J. Pharm. Pharmacol., 60, 489-497.
[Murthy 2008] Murthy, K.S. Inhibitory phosphorylation of soluble guanylyl cyclase by muscarinic m2 receptors via Gbetagamma-dependent activation of c-Src kinase (2008), J. Pharmacol. Exp. Ther., 325, 183-189.
[Nagayama 2008] Nagayama, T.; Zhang, M.; Hsu, S.; Takimoto, E.; Kass, D.A. Sustained soluble guanylate cyclase stimulation offsets nitric-oxide synthase inhibition to restore acute cardiac modulation by sildenafil (2008), J. Pharmacol. Exp. Ther., 326, 380-387.
[Szmidt-Jaworska 2008] Szmidt-Jaworska, A.; Jaworski, K.; Kopcewicz, J. Effect of light on soluble guanylyl cyclase activity in Pharbitis nil seedlings (2008), J. Photochem. Photobiol. B Biol., 93, 9-15.
[Punathil 2008] Punathil, T.; Katiyar, S.K. Inhibition of non-small cell lung cancer cell migration by grape seed proanthocyanidins is mediated through the inhibition of nitric oxide, guanylate cyclase, and ERK1/2 (2008), Mol. Carcinog., 48, 232-242.
[Duda 2009] Duda, T.; Bharill, S.; Wojtas, I.; Yadav, P.; Gryczynski, I.; Gryczynski, Z.; Sharma, R.K. Atrial natriuretic factor receptor guanylate cyclase signaling: new ATP-regulated transduction motif (2009), Mol. Cell. Biochem., 324, 39-53.
[Mayer 2008] Mayer, B.; Kleschyov, A.L.; Stessel, H.; Russwurm, M.; Munzel, T.; Koesling, D.; Schmidt, K. Inactivation of soluble guanylate cyclase by stoichiometric S-nitrosation (2008), Mol. Pharmacol., 75, 886-891.
[De Backer 2008] De Backer, O.; Elinck, E.; Sips, P.; Buys, E.; Brouckaert, P.; Lefebvre, R.A. Role of the soluble guanylyl cyclase alpha1/alpha2 subunits in the relaxant effect of CO and CORM-2 in murine gastric fundus (2008), Naunyn Schmiedebergs Arch. Pharmacol., 378, 493-502.
[Dhaese 2008b] Dhaese, I.; Vanneste, G.; Sips, P.; Buys, E.S.; Brouckaert, P.; Lefebvre, R.A. Small intestinal motility in soluble guanylate cyclase alpha1 knockout mice: (Jejunal phenotyping of sGCalpha1 knockout mice) (2008), Naunyn Schmiedebergs Arch. Pharmacol., 379, 473-487.
[Alzoubi 2009] Alzoubi, K.H.; Alkadhi, K.A. Calmodulin and guanylyl cyclase inhibitors block the in vivo expression of gLTP in sympathetic ganglia from chronically stressed rats (2009), Neurosci. Res., 63, 95-99.
[Iino 2008] Iino, S.; Horiguchi, K.; Nojyo, Y. Interstitial cells of Cajal are innervated by nitrergic nerves and express nitric oxide-sensitive guanylate cyclase in the guinea-pig gastrointestinal tract (2008), Neuroscience, 152, 437-448.
[Kollau 2009] Kollau, A.; Beretta, M.; Russwurm, M.; Koesling, D.; Keung, W.M.; Schmidt, K.; Mayer, B. Mitochondrial nitrite reduction coupled to soluble guanylate cyclase activation: lack of evidence for a role in the bioactivation of nitroglycerin (2009), Nitric Oxide, 20, 53-60.
[Abdelalim 2008] Abdelalim, E.M.; Masuda, C.; Tooyama, I. Expression of natriuretic peptide-activated guanylate cyclases by cholinergic and dopaminergic amacrine cells of the rat retina (2008), Peptides, 29, 622-628.
[Sun 2009] Sun, L.; Wang, H.; Hu, J.; Han, J.; Matsunami, H.; Luo, M. Guanylyl cyclase-D in the olfactory CO2 neurons is activated by bicarbonate (2009), Proc. Natl. Acad. Sci. USA, 106, 2041-2046.
[Lauber 2009] Lauber, T.; Tidten, N.; Matecko, I.; Zeeb, M.; Roesch, P.; Marx, U.C. Design and characterization of a soluble fragment of the extracellular ligand-binding domain of the peptide hormone receptor guanylyl cyclase-C (2009), Protein Eng. Des. Sel., 22, 1-7.
[Mathis 2008] Mathis, K.J.; Emmons, T.L.; Curran, D.F.; Day, J.E.; Tomasselli, A.G. High yield purification of soluble guanylate cyclase from bovine lung (2008), Protein Expr. Purif., 60, 58-63.
[Emmons 2009] Emmons, T.L.; Mathis, K.J.; Shuck, M.E.; Reitz, B.A.; Curran, D.F.; Walker, M.C.; Leone, J.W.; Day, J.E.; Bienkowski, M.J.; Fischer, H.D.; Tomasselli, A.G. Purification and characterization of recombinant human soluble guanylate cyclase produced from baculovirus-infected insect cells (2009), Protein Expr. Purif., 65, 133-139.
[Bartholomew 2008] Bartholomew, J.; Reichart, J.; Mundy, R.; Recktenwald, J.; Keyser, S.; Riddle, M.; Kuruvilla, H. GTP avoidance in Tetrahymena thermophila requires tyrosine kinase activity, intracellular calcium, NOS, and guanylyl cyclase (2008), Purinergic Signal., 4, 171-181.
[Vanneste 2008] Vanneste, G.; Van Nassauw, L.; Kalfin, R.; Van Colen, I.; Elinck, E.; Van Crombruggen, K.; Timmermans, J.P.; Lefebvre, R.A. Jejunal cholinergic, nitrergic, and soluble guanylate cyclase activity in postoperative ileus (2008), Surgery, 144, 410-426.
[Toque 2008] Toque, H.A.; Antunes, E.; Teixeira, C.E.; De Nucci, G. Increased cyclic guanosine monophosphate synthesis and calcium entry blockade account for the relaxant activity of the nitric oxide-independent soluble guanylyl cyclase stimulator BAY 41-2272 in the rabbit penile urethra (2008), Urology, 72, 711-715.
[Baehre 2014] Baehre, H.; Danker, K.Y.; Stasch, J.P.; Kaever, V.; Seifert, R. Nucleotidyl cyclase activity of soluble guanylyl cyclase in intact cells (2014), Biochem. Biophys. Res. Commun., 443, 1195-1199.
[Seeger 2014] Seeger, F.; Quintyn, R.; Tanimoto, A.; Williams, G.J.; Tainer, J.A.; Wysocki, V.H.; Garcin, E.D. Interfacial residues promote an optimal alignment of the catalytic center in human soluble guanylate cyclase: heterodimerization is required but not sufficient for activity (2014), Biochemistry, 53, 2153-2165.
[Shpakov 2012] Shpakov, A.O.; Derkach, K.V.; Uspenskaya, Z.I. Glucose and cyclic adenosine monophosphate stimulate activities of adenylate cyclase and guanylate cyclase of Tetrahymena pyriformis infusoria (2012), Bull. Exp. Biol. Med., 152, 427-430.
[Arshad 2013] Arshad, N.; Ballal, S.; Visweswariah, S.S. Site-specific N-linked glycosylation of receptor guanylyl cyclase C regulates ligand binding, ligand-mediated activation and interaction with vesicular integral membrane protein 36, VIP36 (2013), J. Biol. Chem., 288, 3907-3917.
[Baskaran 2011b] Baskaran, P.; Heckler, E.J.; van den Akker, F.; Beuve, A. Identification of residues in the heme domain of soluble guanylyl cyclase that are important for basal and stimulated catalytic activity (2011), PLoS ONE, 6, e26976.
[Allerston 2013] Allerston, C.K.; von Delft, F.; Gileadi, O. Crystal structures of the catalytic domain of human soluble guanylate cyclase (2013), PLoS ONE, 8, e57644.
[Ghosh 2012] Ghosh, A.; Stuehr, D.J. Soluble guanylyl cyclase requires heat shock protein 90 for heme insertion during maturation of the NO-active enzyme (2012), Proc. Natl. Acad. Sci. USA, 109, 12998-13003.
[Purohit 2013] Purohit, R.; Weichsel, A.; Montfort, W.R. Crystal structure of the alpha subunit PAS domain from soluble guanylyl cyclase (2013), Protein Sci., 22, 1439-1444.
[Robinson 2012] Robinson, J.W.; Potter, L.R. Guanylyl cyclases A and B are asymmetric dimers that are allosterically activated by ATP binding to the catalytic domain (2012), Sci. Signal., 5, ra65.
[Scheib 2018] Scheib, U.; Broser, M.; Constantin, O.M.; Yang, S.; Gao, S.; Mukherjee, S.; Stehfest, K.; Nagel, G.; Gee, C.E.; Hegemann, P5 Rhodopsin-cyclases for photocontrol of cGMP/cAMP and 2.3 A structure of the adenylyl cyclase domain (2018), Nat. Commun., 9, 2046 .
[Stuehr 2021] Stuehr, D.J.; Misra, S.; Dai, Y.; Ghosh, A. Maturation, inactivation, and recovery mechanisms of soluble guanylyl cyclase (2021), J. Biol. Chem., 296, 100336.